trans-keto-1-trehalose-monomyclolate-phosphate (cpd16985) in ModelSEED biochemistry

formula C98H188O17P, charge -1, mass 1667.0

Formed in:
- H+ + Trehalose 6-phosphate + trans-cyclopropane-keto-meroacid-1-mycolate-ppm <=> Polyprenyl-mannose + trans-keto-1-trehalose-monomyclolate-phosphate (rxn13558)
Consumed in:
- H2O + trans-keto-1-trehalose-monomyclolate-phosphate <=> Phosphate + H+ + trans-keto-1-trehalose-monomyclolate (rxn13553)